penicillin breakdown in Shigella dysenteriae Sd197
Subsystem of iSDY_1059, a genome-scale metabolic model of Shigella dysenteriae Sd197. It holds 2 reactions and 2 genes.

- 6 Aminopenicillanic acid [extracellular space] <=> 6 Aminopenicillanic acid [periplasm]. 6 aminopenicillanic acid transport via outer membrane porin, encoded by ompF or ompC.
- Penicillin G [extracellular space] <=> Penicillin G [periplasm]. Penicillin transport via outer membrane porin, encoded by ompF or ompC.